17,20-((1-methoxyethylidene)bis(oxy))-3-oxo-19-norpregna-4,20-diene-21-carboxylic acid methyl ester
Rattus norvegicus, Comparative Toxicogenomics Database, MeSH C562327

17,20-((1-methoxyethylidene)bis(oxy))-3-oxo-19-norpregna-4,20-diene-21-carboxylic acid methyl ester results in increased expression of protein:
- Bax, Il10, Il1b, Il6 (PMID 38521455)

17,20-((1-methoxyethylidene)bis(oxy))-3-oxo-19-norpregna-4,20-diene-21-carboxylic acid methyl ester results in decreased expression of protein:
- Bcl2, Bdnf, Ntrk2 (PMID 38521455)

17,20-((1-methoxyethylidene)bis(oxy))-3-oxo-19-norpregna-4,20-diene-21-carboxylic acid methyl ester affects the localization of protein:
- Ar (PMID 38521455)

17,20-((1-methoxyethylidene)bis(oxy))-3-oxo-19-norpregna-4,20-diene-21-carboxylic acid methyl ester results in increased cleavage of protein:
- Casp3 (PMID 38521455)

17,20-((1-methoxyethylidene)bis(oxy))-3-oxo-19-norpregna-4,20-diene-21-carboxylic acid methyl ester binds to protein:
- Srd5a2 (PMID 38521455)

Effects on cell and tissue processes:
- 17,20-((1-methoxyethylidene)bis(oxy))-3-oxo-19-norpregna-4,20-diene-21-carboxylic acid methyl ester results in decreased memory, in Hippocampus (PMID 38521455)
